# PLXNB1
Organism: Homo sapiens
Protein name: Plexin-B1

Receptors in cell-cell communication lists:
1. SEMA4D (Semaphorin-4D): listed by Baccin 2019 (via LIANA), CellPhoneDB (via LIANA), HPMR (via LIANA), OmniPath ligrecextra; most lists have ligand and receptor the other way round; PMID 20877282, 11937491, 10520995, 29981480
2. ERBB2 (Receptor tyrosine-protein kinase erbB-2): listed by Cellinker (via LIANA)
3. PLXNB2 (Plexin-B2): listed by Cellinker (via LIANA)
4. SEMA4B (Semaphorin-4B): listed by Cellinker (via LIANA)
5. SEMA4G (Semaphorin-4G): listed by Cellinker (via LIANA)